Trgv3 (MGI:MGI:98633)
GO-CAM causal activity model. Organism: Mus musculus.

Other statements:
- Trgv3 (located in external side of plasma membrane (part of T cell; part of thymus)) [PMID 7477352]